MNXR172685: L-iditol 2-dehydrogenase

Reaction: NADH (MNXM10) + L-Psicose (MNXM1100087) = L-Altritol (MNXM1100088) + NAD(+) (MNXM8)
Not balanced or not checked.
EC numbers: 1.1.1.14 (L-iditol 2-dehydrogenase)

The same reaction in each source database:
- SABIO-RK 14878: NAD+ + L-Altritol = NADH + H+ + L-Psicose
